Regulon: hrcA regulon
Species: Corynebacterium glutamicum ATCC 13032
Database: Abasy Atlas
Regulator gene: cg2516

Repressed targets (4):
- groS (cg0690), co-chaperonin GroES: strong evidence
- cg0691, molecular chaperone GroEL: strong evidence
- cg1553, nucleoside-diphosphate-sugar epimerase: strong evidence
- groL2 (cg3011), molecular chaperone GroEL: strong evidence
